Organism: Homo sapiens

Steps (the source gives no order; links and order are inferred where one step's product is used by another):

1. Complex assembly
Inputs: CaM + calcium
Outputs: CaM/Ca ++
Takes place in: nucleus
Where:
  CaM = any of Similar to CaM1, Similar to CaM2, CaM1, CaM2 (CAMK2B), CaM3, Similar to CaM3
  CaM/Ca ++ = complex of CaM, calcium
Next: step 8, step 2, step 9, step 11, step 5, step 4

2. Complex assembly
Inputs: CAMKII (8) + 2 CaM/Ca ++
Outputs: CAMKII/CaM/Ca ++/CaM/Ca ++
Takes place in: nucleus
Where:
  CAMKII (8) = complex of 8 CAMKII
  CAMKII = any of calcium/calmodulin-dependent protein kinase (CaM kinase) II alpha (CAMK2A), CaM2 (CAMK2B), calcium/calmodulin-dependent protein kinase (CaM kinase) II gamma (CAMK2G), calcium/calmodulin-dependent protein kinase (CaM kinase) II delta (CAMK2D)
  CAMKII/CaM/Ca ++/CaM/Ca ++ = complex of 2 CaM, 8 CAMKII, 2 calcium
Next: step 9, step 3

3. Complex assembly
Inputs: CAMKII/CaM/Ca ++/CaM/Ca ++
Outputs: CAMKII (8) {active} + 2 CaM/Ca ++
Takes place in: nucleus
Where:
  CAMKII (8) {active} = complex of 8 CAMKII
Next: step 8, step 2, step 9, step 11, step 5, step 4

4.
Inputs: Calcineurin
Outputs: Calcineurin {active}
Takes place in: nucleus
Enzyme or catalyst: CaM/Ca ++
Where:
  Calcineurin = complex of Calcineurin A alpha (PPP3CA), Calcineurin A gamma (PPP3CC), Calcineurin A beta (PPP3CB)
  Calcineurin {active} = complex of Calcineurin A alpha (PPP3CA), Calcineurin A gamma (PPP3CC), Calcineurin A beta (PPP3CB)
Next: step 17

5. Complex assembly
Inputs: ca2+/calmodulin-dependent protein kinase (CAMK4) + CaM/Ca ++
Outputs: CamKIV/CaM/Ca ++
Takes place in: nucleus
Where:
  CamKIV/CaM/Ca ++ = complex of ca2+/calmodulin-dependent protein kinase (CAMK4), CaM, calcium
Next: step 6

6.
Inputs: CamKIV/CaM/Ca ++
Outputs: CamKIV/CaM/Ca ++ {active}
Takes place in: nucleus
Where:
  CamKIV/CaM/Ca ++ {active} = complex of ca2+/calmodulin-dependent protein kinase (CAMK4), CaM, calcium
Next: step 7

7.
Inputs: CamKIV/CaM/Ca ++ {active}
Outputs: CamKIV/CaM/Ca ++ {active}
Takes place in: nucleus
Next: step 12

8. Complex assembly
Inputs: CaM/Ca ++ + CaMKI
Outputs: CaMKI/CaM/Ca ++
Takes place in: nucleus
Where:
  CaMKI = any of Calcium/calmodulin-dependent protein kinase IG, Calcium/calmodulin-dependent protein kinase I
  CaMKI/CaM/Ca ++ = complex of CaM, CaMKI, calcium
Next: step 13

9. Complex assembly
Inputs: 2 CaM/Ca ++ + CAMKII/CaM/Ca ++/CaM/Ca ++
Outputs: CAMKII/CaM/Ca ++/CaM/Ca ++/CaM/Ca ++/CaM/Ca ++
Takes place in: nucleus
Where:
  CAMKII/CaM/Ca ++/CaM/Ca ++/CaM/Ca ++/CaM/Ca ++ = complex of 4 CaM, 8 CAMKII, 4 calcium
Next: step 10

10.
Inputs: CAMKII/CaM/Ca ++/CaM/Ca ++/CaM/Ca ++/CaM/Ca ++
Outputs: CAMKII/CaM/Ca ++/CaM/Ca ++/CaM/Ca ++/CaM/Ca ++ {active}
Takes place in: nucleus
Where:
  CAMKII/CaM/Ca ++/CaM/Ca ++/CaM/Ca ++/CaM/Ca ++ {active} = complex of 4 CaM, 8 CAMKII, 4 calcium

11. Complex assembly
Inputs: CaM/Ca ++ + CaMKK
Outputs: CaMKK/CaM/Ca ++
Takes place in: nucleus
Where:
  CaMKK = any of CaMKK2-beta, CaMKK1-alpha
  CaMKK/CaM/Ca ++ = complex of CaMKK, CaM, calcium
Next: step 12, step 13

12.
Inputs: CamKIV/CaM/Ca ++ {active}
Outputs: CamKIV/CaM/Ca ++ {active}
Takes place in: nucleus
Enzyme or catalyst: CaMKK/CaM/Ca ++

13.
Inputs: CaMKI/CaM/Ca ++
Outputs: CaMKI/CaM/Ca ++ {active}
Takes place in: nucleus
Enzyme or catalyst: CaMKK/CaM/Ca ++
Where:
  CaMKI/CaM/Ca ++ {active} = complex of CaM, CaMKI, calcium

14. Complex assembly
Inputs: HDAC5/MEF2
Outputs: HDAC5 + MEF2
Takes place in: nucleus
Enzyme or catalyst: CamKIV/CaM/Ca ++ {active}
Where:
  HDAC5/MEF2 = complex of HDAC5, MEF2
  MEF2 = any of MEF2 polypeptide C (MEF2C), MEF2 polypeptide B (BORCS8-MEF2B), MEF2 polypeptide D (MEF2D), MEF2 polypeptide A (MEF2A)
Next: step 17, step 19

15. Complex assembly
Inputs: HDAC5/MEF2
Outputs: HDAC5 + MEF2
Takes place in: nucleus
Enzyme or catalyst: CAMKII/CaM/Ca ++/CaM/Ca ++/CaM/Ca ++/CaM/Ca ++ {active}
Next: step 17, step 19

16. Complex assembly
Inputs: HDAC5/MEF2
Outputs: HDAC5 + MEF2
Takes place in: nucleus
Enzyme or catalyst: CaMKI/CaM/Ca ++ (nuc) {active}
Where:
  CaMKI/CaM/Ca ++ (nuc) {active} = complex of CaM, CaMKI, calcium
Next: step 17, step 19

17.
Inputs: MEF2
Outputs: MEF2 {active}
Takes place in: nucleus
Enzyme or catalyst: Calcineurin {active}
Where:
  MEF2 {active} = any of MEF2 polypeptide C (MEF2C), MEF2 polypeptide B (BORCS8-MEF2B), MEF2 polypeptide D (MEF2D), MEF2 polypeptide A (MEF2A)
Next: step 18, step 23

18.
Inputs: PGC-1 (PPARGC1A)
Outputs: PGC-1 (PPARGC1A) {active}
Takes place in: nucleus
Enzyme or catalyst: MEF2 {active}
Next: step 22, step 23

19. Transport
Inputs: HDAC5 [nucleus]
Outputs: HDAC5 [cytoplasm]
Next: step 20

20. Complex assembly
Inputs: HDAC5 [cytoplasm] + 14-3-3 (YWHAH)
Outputs: 14-3-3/HDAC5
Where:
  14-3-3/HDAC5 = complex of HDAC5, 14-3-3 (YWHAH)

21. Gene expression
Product: ERR-alpha (ESRRA)
Takes place in: nucleus
Positive regulators: MEF2/PGC1-alpha {form 1}
Where:
  MEF2/PGC1-alpha {form 1} = complex of PGC-1 (PPARGC1A), MEF2
Next: step 22, step 23

22. Complex assembly
Inputs: PPAR-alpha (PPARA) + PGC-1 (PPARGC1A) {active}
Outputs: PGC1-alpha/PPAR-alpha
Takes place in: nucleus
Inhibitors (-): ERR-alpha (ESRRA)
Where:
  PGC1-alpha/PPAR-alpha = complex of PGC-1 (PPARGC1A) {active}, PPAR-alpha (PPARA)
Next: fatty acid oxidation

23. Complex assembly
Inputs: MEF2 {active} + PGC-1 (PPARGC1A) {active}
Outputs: MEF2/PGC1-alpha {form 2}
Takes place in: nucleus
Inhibitors (-): ERR-alpha (ESRRA)
Where:
  MEF2/PGC1-alpha {form 2} = complex of PGC-1 (PPARGC1A) {active}, MEF2

24. Gene expression
Product: GLUT4 (SLC2A14)
Positive regulators: MEF2/PGC1-alpha {form 1} [nucleus]
Next: glucose transport

Participating genes (20): BORCS8-MEF2B, CAMK2A, CAMK2B, CAMK2D, CAMK2G, CAMK4, CAMKK1, CAMKK2, ESRRA, HDAC5, MEF2A, MEF2C, MEF2D, PPARA, PPARGC1A, PPP3CA, PPP3CB, PPP3CC, SLC2A14, YWHAH

Pathway: regulation of pgc-1a
BioCarta (as imported by the Pathway Interaction Database) pgc1apathway

Outcomes:
- fatty acid oxidation: positive regulators: PGC1-alpha/PPAR-alpha
- glucose transport: positive regulators: GLUT4 (SLC2A14)